SBML model, repository clopezx/earm: Lopez2013_extrinsic_apoptosis_M1a_embedded

Organism: Homo sapiens

Compartments: default (size 1)

Species
- L(bf=None): symbol s0; initial 3000; UniProt P50591 TNFSF10
- R(bf=None): symbol s1; initial 200; UniProt O14763 TNFRSF10B
- flip(bf=None): symbol s2; initial 100; UniProt O15519 CFLAR
- C8(bf=None, state=pro): symbol s3; initial 20000; UniProt Q14790 CASP8
- BAR(bf=None): symbol s4; initial 1000; UniProt Q9NZS9 BFAR
- Apaf(bf=None, state=I): symbol s5; initial 100000; UniProt O14727 APAF1
- C3(bf=None, state=pro): symbol s6; initial 10000; UniProt P42574 CASP3
- C6(bf=None, state=pro): symbol s7; initial 10000; UniProt P55212 CASP6
- C9(bf=None): symbol s8; initial 100000; UniProt P55211 CASP9
- PARP(bf=None, state=U): symbol s9; initial 1e+06; UniProt P09874 PARP1
- XIAP(bf=None): symbol s10; initial 100000; UniProt P98170 XIAP
- Bid(bf=None, state=U): symbol s11; initial 40000; UniProt P55957 BID
- Bad(bf=None, state=C): symbol s12; initial 1000; UniProt Q92934 BAD
- Bax(bf=None, s1=None, s2=None, state=C): symbol s13; initial 80000; UniProt Q07812 BAX
- Bak(bf=None, s1=None, s2=None, state=M): symbol s14; initial 20000; UniProt Q16611 BAK1
- Bcl2(bf=None): symbol s15; initial 20000; UniProt P10415 BCL2
- BclxL(bf=None, state=C): symbol s16; initial 20000; UniProt Q07817 BCL2L1
- Mcl1(bf=None, state=M): symbol s17; initial 20000; UniProt Q07820 MCL1
- Noxa(bf=None, state=C): symbol s18; initial 1000; UniProt Q13794 PMAIP1
- CytoC(bf=None, state=M): symbol s19; initial 500000; UniProt P99999 CYCS
- Smac(bf=None, state=M): symbol s20; initial 100000; UniProt Q9NR28 DIABLO
- L(bf=1) ._br_R(bf=1): symbol s21; initial 0; UniProt P50591 TNFSF10; UniProt O14763 TNFRSF10B
- Bax(bf=None, s1=None, s2=None, state=M): symbol s22; initial 0; UniProt Q07812 BAX
- BclxL(bf=None, state=M): symbol s23; initial 0; UniProt Q07817 BCL2L1
- DISC(bf=None): symbol s24; initial 0; GO:0031264
- C8(bf=1, state=pro) ._br_DISC(bf=1): symbol s25; initial 0; UniProt Q14790 CASP8; GO:0031264
- DISC(bf=1) ._br_flip(bf=1): symbol s26; initial 0; UniProt O15519 CFLAR; GO:0031264
- C8(bf=None, state=A): symbol s27; initial 0; UniProt Q14790 CASP8
- Bid(bf=1, state=U) ._br_C8(bf=1, state=A): symbol s28; initial 0; UniProt P55957 BID; UniProt Q14790 CASP8
- BAR(bf=1) ._br_C8(bf=1, state=A): symbol s29; initial 0; UniProt Q9NZS9 BFAR; UniProt Q14790 CASP8
- C3(bf=1, state=pro) ._br_C8(bf=1, state=A): symbol s30; initial 0; UniProt P42574 CASP3; UniProt Q14790 CASP8
- Bid(bf=None, state=T): symbol s31; initial 0; UniProt P55957 BID
- C3(bf=None, state=A): symbol s32; initial 0; UniProt P42574 CASP3
- C3(bf=1, state=A) ._br_XIAP(bf=1): symbol s33; initial 0; UniProt P42574 CASP3; UniProt P98170 XIAP
- C3(bf=1, state=A) ._br_PARP(bf=1, state=U): symbol s34; initial 0; UniProt P42574 CASP3; UniProt P09874 PARP1
- C3(bf=1, state=A) ._br_C6(bf=1, state=pro): symbol s35; initial 0; UniProt P42574 CASP3; UniProt P55212 CASP6
- Bid(bf=None, state=M): symbol s36; initial 0; UniProt P55957 BID
- C3(bf=None, state=ub): symbol s37; initial 0; UniProt P42574 CASP3
- PARP(bf=None, state=C): symbol s38; initial 0; UniProt P09874 PARP1
- C6(bf=None, state=A): symbol s39; initial 0; UniProt P55212 CASP6
- Bax(bf=1, s1=None, s2=None, state=M) ._br_Bid(bf=1, state=M): symbol s40; initial 0; UniProt P55957 BID; UniProt Q07812 BAX
- Bak(bf=1, s1=None, s2=None, state=M) ._br_Bid(bf=1, state=M): symbol s41; initial 0; UniProt Q16611 BAK1; UniProt P55957 BID
- Bcl2(bf=1) ._br_Bid(bf=1, state=M): symbol s42; initial 0; UniProt P55957 BID; UniProt P10415 BCL2
- BclxL(bf=1, state=M) ._br_Bid(bf=1, state=M): symbol s43; initial 0; UniProt Q07817 BCL2L1; UniProt P55957 BID
- Bid(bf=1, state=M) ._br_Mcl1(bf=1, state=M): symbol s44; initial 0; UniProt P55957 BID; UniProt Q07820 MCL1
- C6(bf=1, state=A) ._br_C8(bf=1, state=pro): symbol s45; initial 0; UniProt P55212 CASP6; UniProt Q14790 CASP8
- Bax(bf=None, s1=None, s2=None, state=A): symbol s46; initial 0; UniProt Q07812 BAX
- Bak(bf=None, s1=None, s2=None, state=A): symbol s47; initial 0; UniProt Q16611 BAK1
- Bax(bf=1, s1=None, s2=None, state=A) ._br_Bax(bf=1, s1=None, s2=None, state=M): symbol s48; initial 0; UniProt Q07812 BAX
- Bak(bf=1, s1=None, s2=None, state=A) ._br_Bak(bf=1, s1=None, s2=None, state=M): symbol s49; initial 0; UniProt Q16611 BAK1
- Bax(bf=1, s1=None, s2=None, state=A) ._br_Bcl2(bf=1): symbol s50; initial 0; UniProt Q07812 BAX; UniProt P10415 BCL2
- Bax(bf=1, s1=None, s2=None, state=A) ._br_BclxL(bf=1, state=M): symbol s51; initial 0; UniProt Q07817 BCL2L1; UniProt Q07812 BAX
- Bak(bf=1, s1=None, s2=None, state=A) ._br_BclxL(bf=1, state=M): symbol s52; initial 0; UniProt Q16611 BAK1; UniProt Q07817 BCL2L1
- Bak(bf=1, s1=None, s2=None, state=A) ._br_Mcl1(bf=1, state=M): symbol s53; initial 0; UniProt Q16611 BAK1; UniProt Q07820 MCL1
- Bax(bf=None, s1=1, s2=None, state=A) ._br_Bax(bf=None, s1=None, s2=1, state=A): symbol s54; initial 0; UniProt Q07812 BAX
- Bak(bf=None, s1=1, s2=None, state=A) ._br_Bak(bf=None, s1=None, s2=1, state=A): symbol s55; initial 0; UniProt Q16611 BAK1
- Bax(bf=None, s1=1, s2=2, state=A) ._br_Bax(bf=None, s1=2, s2=3, state=A) ._br_Bax(bf=None, s1=3, s2=1, state=A): symbol s56; initial 0; UniProt Q07812 BAX
- Bak(bf=None, s1=1, s2=2, state=A) ._br_Bak(bf=None, s1=2, s2=3, state=A) ._br_Bak(bf=None, s1=3, s2=1, state=A): symbol s57; initial 0; UniProt Q16611 BAK1
- Bax(bf=None, s1=1, s2=2, state=A) ._br_Bax(bf=None, s1=2, s2=3, state=A) ._br_Bax(bf=None, s1=3, s2=4, state=A) ._br_Bax(bf=None, s1=4, s2=1, state=A): symbol s58; initial 0; UniProt Q07812 BAX
- Bak(bf=None, s1=1, s2=2, state=A) ._br_Bak(bf=None, s1=2, s2=3, state=A) ._br_Bak(bf=None, s1=3, s2=4, state=A) ._br_Bak(bf=None, s1=4, s2=1, state=A): symbol s59; initial 0; UniProt Q16611 BAK1
- Bax(bf=1, s1=2, s2=3, state=A) ._br_Bax(bf=None, s1=3, s2=4, state=A) ._br_Bax(bf=None, s1=4, s2=5, state=A) ._br_Bax(bf=None, s1=5, s2=2, state=A) ._br_CytoC(bf=1, state=M): symbol s60; initial 0; UniProt P99999 CYCS; UniProt Q07812 BAX
- Bax(bf=1, s1=2, s2=3, state=A) ._br_Bax(bf=None, s1=3, s2=4, state=A) ._br_Bax(bf=None, s1=4, s2=5, state=A) ._br_Bax(bf=None, s1=5, s2=2, state=A) ._br_Smac(bf=1, state=M): symbol s61; initial 0; UniProt Q07812 BAX; UniProt Q9NR28 DIABLO
- Bak(bf=1, s1=2, s2=3, state=A) ._br_Bak(bf=None, s1=3, s2=4, state=A) ._br_Bak(bf=None, s1=4, s2=5, state=A) ._br_Bak(bf=None, s1=5, s2=2, state=A) ._br_CytoC(bf=1, state=M): symbol s62; initial 0; UniProt Q16611 BAK1; UniProt P99999 CYCS
- Bak(bf=1, s1=2, s2=3, state=A) ._br_Bak(bf=None, s1=3, s2=4, state=A) ._br_Bak(bf=None, s1=4, s2=5, state=A) ._br_Bak(bf=None, s1=5, s2=2, state=A) ._br_Smac(bf=1, state=M): symbol s63; initial 0; UniProt Q16611 BAK1; UniProt Q9NR28 DIABLO
- CytoC(bf=None, state=C): symbol s64; initial 0; UniProt P99999 CYCS
- Smac(bf=None, state=C): symbol s65; initial 0; UniProt Q9NR28 DIABLO
- Smac(bf=None, state=A): symbol s66; initial 0; UniProt Q9NR28 DIABLO
- CytoC(bf=None, state=A): symbol s67; initial 0; UniProt P99999 CYCS
- Apaf(bf=1, state=I) ._br_CytoC(bf=1, state=A): symbol s68; initial 0; UniProt O14727 APAF1; UniProt P99999 CYCS
- Smac(bf=1, state=A) ._br_XIAP(bf=1): symbol s69; initial 0; UniProt P98170 XIAP; UniProt Q9NR28 DIABLO
- Apaf(bf=None, state=A): symbol s70; initial 0; UniProt O14727 APAF1
- Apop(bf=None): symbol s71; initial 0; GO:0043293
- Apop(bf=1) ._br_C3(bf=1, state=pro): symbol s72; initial 0; UniProt P42574 CASP3; GO:0043293
- Apop(bf=1) ._br_XIAP(bf=1): symbol s73; initial 0; UniProt P98170 XIAP; GO:0043293

Reactions
1. r0: L(bf=None) + R(bf=None) <=> L(bf=1) ._br_R(bf=1)
   rate = bind_L_R_to_LR_kf * s0 * s1 - bind_L_R_to_LR_kr * s21
2. r1: Bax(bf=None, s1=None, s2=None, state=C) <=> Bax(bf=None, s1=None, s2=None, state=M)
   rate = equilibrate_BaxC_to_BaxM_kf * s13 - equilibrate_BaxC_to_BaxM_kr * s22
3. r2: BclxL(bf=None, state=C) <=> BclxL(bf=None, state=M)
   rate = equilibrate_BclxLC_to_BclxLM_kf * s16 - equilibrate_BclxLC_to_BclxLM_kr * s23
4. r3: L(bf=1) ._br_R(bf=1) => DISC(bf=None)
   rate = convert_LR_to_DISC_kc * s21
5. r4: C8(bf=None, state=pro) + DISC(bf=None) <=> C8(bf=1, state=pro) ._br_DISC(bf=1)
   rate = bind_DISC_C8pro_to_DISCC8pro_kf * s24 * s3 - bind_DISC_C8pro_to_DISCC8pro_kr * s25
6. r5: flip(bf=None) + DISC(bf=None) <=> DISC(bf=1) ._br_flip(bf=1)
   rate = bind_DISC_flip_kf * s2 * s24 - bind_DISC_flip_kr * s26
7. r6: C8(bf=1, state=pro) ._br_DISC(bf=1) => DISC(bf=None) + C8(bf=None, state=A)
   rate = catalyze_DISCC8pro_to_DISC_C8A_kc * s25
8. r7: Bid(bf=None, state=U) + C8(bf=None, state=A) <=> Bid(bf=1, state=U) ._br_C8(bf=1, state=A)
   rate = bind_C8A_BidU_to_C8ABidU_kf * s11 * s27 - bind_C8A_BidU_to_C8ABidU_kr * s28
9. r8: BAR(bf=None) + C8(bf=None, state=A) <=> BAR(bf=1) ._br_C8(bf=1, state=A)
   rate = bind_BAR_C8A_kf * s27 * s4 - bind_BAR_C8A_kr * s29
10. r9: C3(bf=None, state=pro) + C8(bf=None, state=A) <=> C3(bf=1, state=pro) ._br_C8(bf=1, state=A)
   rate = bind_C8A_C3pro_to_C8AC3pro_kf * s27 * s6 - bind_C8A_C3pro_to_C8AC3pro_kr * s30
11. r10: Bid(bf=1, state=U) ._br_C8(bf=1, state=A) => C8(bf=None, state=A) + Bid(bf=None, state=T)
   rate = catalyze_C8ABidU_to_C8A_BidT_kc * s28
12. r11: C3(bf=1, state=pro) ._br_C8(bf=1, state=A) => C8(bf=None, state=A) + C3(bf=None, state=A)
   rate = catalyze_C8AC3pro_to_C8A_C3A_kc * s30
13. r12: XIAP(bf=None) + C3(bf=None, state=A) <=> C3(bf=1, state=A) ._br_XIAP(bf=1)
   rate = bind_XIAP_C3A_to_XIAPC3A_kf * s10 * s32 - bind_XIAP_C3A_to_XIAPC3A_kr * s33
14. r13: PARP(bf=None, state=U) + C3(bf=None, state=A) <=> C3(bf=1, state=A) ._br_PARP(bf=1, state=U)
   rate = bind_C3A_PARPU_to_C3APARPU_kf * s32 * s9 - bind_C3A_PARPU_to_C3APARPU_kr * s34
15. r14: C6(bf=None, state=pro) + C3(bf=None, state=A) <=> C3(bf=1, state=A) ._br_C6(bf=1, state=pro)
   rate = bind_C3A_C6pro_to_C3AC6pro_kf * s32 * s7 - bind_C3A_C6pro_to_C3AC6pro_kr * s35
16. r15: Bid(bf=None, state=T) <=> Bid(bf=None, state=M)
   rate = equilibrate_BidT_to_BidM_kf * s31 - equilibrate_BidT_to_BidM_kr * s36
17. r16: C3(bf=1, state=A) ._br_XIAP(bf=1) => XIAP(bf=None) + C3(bf=None, state=ub)
   rate = catalyze_XIAPC3A_to_XIAP_C3ub_kc * s33
18. r17: C3(bf=1, state=A) ._br_PARP(bf=1, state=U) => C3(bf=None, state=A) + PARP(bf=None, state=C)
   rate = catalyze_C3APARPU_to_C3A_PARPC_kc * s34
19. r18: C3(bf=1, state=A) ._br_C6(bf=1, state=pro) => C3(bf=None, state=A) + C6(bf=None, state=A)
   rate = catalyze_C3AC6pro_to_C3A_C6A_kc * s35
20. r19: Bax(bf=None, s1=None, s2=None, state=M) + Bid(bf=None, state=M) <=> Bax(bf=1, s1=None, s2=None, state=M) ._br_Bid(bf=1, state=M)
   rate = bind_BidM_BaxM_to_BidMBaxM_kf * s22 * s36 - bind_BidM_BaxM_to_BidMBaxM_kr * s40
21. r20: Bak(bf=None, s1=None, s2=None, state=M) + Bid(bf=None, state=M) <=> Bak(bf=1, s1=None, s2=None, state=M) ._br_Bid(bf=1, state=M)
   rate = bind_BidM_BakM_to_BidMBakM_kf * s14 * s36 - bind_BidM_BakM_to_BidMBakM_kr * s41
22. r21: Bcl2(bf=None) + Bid(bf=None, state=M) <=> Bcl2(bf=1) ._br_Bid(bf=1, state=M)
   rate = bind_BidM_Bcl2_kf * s15 * s36 - bind_BidM_Bcl2_kr * s42
23. r22: BclxL(bf=None, state=M) + Bid(bf=None, state=M) <=> BclxL(bf=1, state=M) ._br_Bid(bf=1, state=M)
   rate = bind_BidM_BclxLM_kf * s23 * s36 - bind_BidM_BclxLM_kr * s43
24. r23: Mcl1(bf=None, state=M) + Bid(bf=None, state=M) <=> Bid(bf=1, state=M) ._br_Mcl1(bf=1, state=M)
   rate = bind_BidM_Mcl1M_kf * s17 * s36 - bind_BidM_Mcl1M_kr * s44
25. r24: C8(bf=None, state=pro) + C6(bf=None, state=A) <=> C6(bf=1, state=A) ._br_C8(bf=1, state=pro)
   rate = bind_C6A_C8pro_to_C6AC8pro_kf * s3 * s39 - bind_C6A_C8pro_to_C6AC8pro_kr * s45
26. r25: Bax(bf=1, s1=None, s2=None, state=M) ._br_Bid(bf=1, state=M) => Bid(bf=None, state=M) + Bax(bf=None, s1=None, s2=None, state=A)
   rate = catalyze_BidMBaxM_to_BidM_BaxA_kc * s40
27. r26: Bak(bf=1, s1=None, s2=None, state=M) ._br_Bid(bf=1, state=M) => Bid(bf=None, state=M) + Bak(bf=None, s1=None, s2=None, state=A)
   rate = catalyze_BidMBakM_to_BidM_BakA_kc * s41
28. r27: C6(bf=1, state=A) ._br_C8(bf=1, state=pro) => C8(bf=None, state=A) + C6(bf=None, state=A)
   rate = catalyze_C6AC8pro_to_C6A_C8A_kc * s45
29. r28: Bax(bf=None, s1=None, s2=None, state=M) + Bax(bf=None, s1=None, s2=None, state=A) <=> Bax(bf=1, s1=None, s2=None, state=A) ._br_Bax(bf=1, s1=None, s2=None, state=M)
   rate = bind_BaxA_BaxM_to_BaxABaxM_kf * s22 * s46 - bind_BaxA_BaxM_to_BaxABaxM_kr * s48
30. r29: Bak(bf=None, s1=None, s2=None, state=M) + Bak(bf=None, s1=None, s2=None, state=A) <=> Bak(bf=1, s1=None, s2=None, state=A) ._br_Bak(bf=1, s1=None, s2=None, state=M)
   rate = bind_BakA_BakM_to_BakABakM_kf * s14 * s47 - bind_BakA_BakM_to_BakABakM_kr * s49
31. r30: Bcl2(bf=None) + Bax(bf=None, s1=None, s2=None, state=A) <=> Bax(bf=1, s1=None, s2=None, state=A) ._br_Bcl2(bf=1)
   rate = bind_BaxA_Bcl2_kf * s15 * s46 - bind_BaxA_Bcl2_kr * s50
32. r31: BclxL(bf=None, state=M) + Bax(bf=None, s1=None, s2=None, state=A) <=> Bax(bf=1, s1=None, s2=None, state=A) ._br_BclxL(bf=1, state=M)
   rate = bind_BaxA_BclxLM_kf * s23 * s46 - bind_BaxA_BclxLM_kr * s51
33. r32: BclxL(bf=None, state=M) + Bak(bf=None, s1=None, s2=None, state=A) <=> Bak(bf=1, s1=None, s2=None, state=A) ._br_BclxL(bf=1, state=M)
   rate = bind_BakA_BclxLM_kf * s23 * s47 - bind_BakA_BclxLM_kr * s52
34. r33: Mcl1(bf=None, state=M) + Bak(bf=None, s1=None, s2=None, state=A) <=> Bak(bf=1, s1=None, s2=None, state=A) ._br_Mcl1(bf=1, state=M)
   rate = bind_BakA_Mcl1_kf * s17 * s47 - bind_BakA_Mcl1_kr * s53
35. r34: Bax(bf=None, s1=None, s2=None, state=A) + Bax(bf=None, s1=None, s2=None, state=A) <=> Bax(bf=None, s1=1, s2=None, state=A) ._br_Bax(bf=None, s1=None, s2=1, state=A)
   rate = assemble_pore_sequential_Bax_2_kf * s46^2 - assemble_pore_sequential_Bax_2_kr * s54
36. r35: Bak(bf=None, s1=None, s2=None, state=A) + Bak(bf=None, s1=None, s2=None, state=A) <=> Bak(bf=None, s1=1, s2=None, state=A) ._br_Bak(bf=None, s1=None, s2=1, state=A)
   rate = assemble_pore_sequential_Bak_2_kf * s47^2 - assemble_pore_sequential_Bak_2_kr * s55
37. r36: Bax(bf=1, s1=None, s2=None, state=A) ._br_Bax(bf=1, s1=None, s2=None, state=M) => Bax(bf=None, s1=None, s2=None, state=A) + Bax(bf=None, s1=None, s2=None, state=A)
   rate = catalyze_BaxABaxM_to_BaxA_BaxA_kc * s48
38. r37: Bak(bf=1, s1=None, s2=None, state=A) ._br_Bak(bf=1, s1=None, s2=None, state=M) => Bak(bf=None, s1=None, s2=None, state=A) + Bak(bf=None, s1=None, s2=None, state=A)
   rate = catalyze_BakABakM_to_BakA_BakA_kc * s49
39. r38: Bax(bf=None, s1=None, s2=None, state=A) + Bax(bf=None, s1=1, s2=None, state=A) ._br_Bax(bf=None, s1=None, s2=1, state=A) <=> Bax(bf=None, s1=1, s2=2, state=A) ._br_Bax(bf=None, s1=2, s2=3, state=A) ._br_Bax(bf=None, s1=3, s2=1, state=A)
   rate = assemble_pore_sequential_Bax_3_kf * s46 * s54 - assemble_pore_sequential_Bax_3_kr * s56
40. r39: Bak(bf=None, s1=None, s2=None, state=A) + Bak(bf=None, s1=1, s2=None, state=A) ._br_Bak(bf=None, s1=None, s2=1, state=A) <=> Bak(bf=None, s1=1, s2=2, state=A) ._br_Bak(bf=None, s1=2, s2=3, state=A) ._br_Bak(bf=None, s1=3, s2=1, state=A)
   rate = assemble_pore_sequential_Bak_3_kf * s47 * s55 - assemble_pore_sequential_Bak_3_kr * s57
41. r40: Bax(bf=None, s1=None, s2=None, state=A) + Bax(bf=None, s1=1, s2=2, state=A) ._br_Bax(bf=None, s1=2, s2=3, state=A) ._br_Bax(bf=None, s1=3, s2=1, state=A) <=> Bax(bf=None, s1=1, s2=2, state=A) ._br_Bax(bf=None, s1=2, s2=3, state=A) ._br_Bax(bf=None, s1=3, s2=4, state=A) ._br_Bax(bf=None, s1=4, s2=1, state=A)
   rate = assemble_pore_sequential_Bax_4_kf * s46 * s56 - assemble_pore_sequential_Bax_4_kr * s58
42. r41: Bak(bf=None, s1=None, s2=None, state=A) + Bak(bf=None, s1=1, s2=2, state=A) ._br_Bak(bf=None, s1=2, s2=3, state=A) ._br_Bak(bf=None, s1=3, s2=1, state=A) <=> Bak(bf=None, s1=1, s2=2, state=A) ._br_Bak(bf=None, s1=2, s2=3, state=A) ._br_Bak(bf=None, s1=3, s2=4, state=A) ._br_Bak(bf=None, s1=4, s2=1, state=A)
   rate = assemble_pore_sequential_Bak_4_kf * s47 * s57 - assemble_pore_sequential_Bak_4_kr * s59
43. r42: CytoC(bf=None, state=M) + Bax(bf=None, s1=1, s2=2, state=A) ._br_Bax(bf=None, s1=2, s2=3, state=A) ._br_Bax(bf=None, s1=3, s2=4, state=A) ._br_Bax(bf=None, s1=4, s2=1, state=A) <=> Bax(bf=1, s1=2, s2=3, state=A) ._br_Bax(bf=None, s1=3, s2=4, state=A) ._br_Bax(bf=None, s1=4, s2=5, state=A) ._br_Bax(bf=None, s1=5, s2=2, state=A) ._br_CytoC(bf=1, state=M)
   rate = pore_transport_complex_BaxA_4_CytoCM_kf * s19 * s58 - pore_transport_complex_BaxA_4_CytoCM_kr * s60
44. r43: Smac(bf=None, state=M) + Bax(bf=None, s1=1, s2=2, state=A) ._br_Bax(bf=None, s1=2, s2=3, state=A) ._br_Bax(bf=None, s1=3, s2=4, state=A) ._br_Bax(bf=None, s1=4, s2=1, state=A) <=> Bax(bf=1, s1=2, s2=3, state=A) ._br_Bax(bf=None, s1=3, s2=4, state=A) ._br_Bax(bf=None, s1=4, s2=5, state=A) ._br_Bax(bf=None, s1=5, s2=2, state=A) ._br_Smac(bf=1, state=M)
   rate = pore_transport_complex_BaxA_4_SmacM_kf * s20 * s58 - pore_transport_complex_BaxA_4_SmacM_kr * s61
45. r44: CytoC(bf=None, state=M) + Bak(bf=None, s1=1, s2=2, state=A) ._br_Bak(bf=None, s1=2, s2=3, state=A) ._br_Bak(bf=None, s1=3, s2=4, state=A) ._br_Bak(bf=None, s1=4, s2=1, state=A) <=> Bak(bf=1, s1=2, s2=3, state=A) ._br_Bak(bf=None, s1=3, s2=4, state=A) ._br_Bak(bf=None, s1=4, s2=5, state=A) ._br_Bak(bf=None, s1=5, s2=2, state=A) ._br_CytoC(bf=1, state=M)
   rate = pore_transport_complex_BakA_4_CytoCM_kf * s19 * s59 - pore_transport_complex_BakA_4_CytoCM_kr * s62
46. r45: Smac(bf=None, state=M) + Bak(bf=None, s1=1, s2=2, state=A) ._br_Bak(bf=None, s1=2, s2=3, state=A) ._br_Bak(bf=None, s1=3, s2=4, state=A) ._br_Bak(bf=None, s1=4, s2=1, state=A) <=> Bak(bf=1, s1=2, s2=3, state=A) ._br_Bak(bf=None, s1=3, s2=4, state=A) ._br_Bak(bf=None, s1=4, s2=5, state=A) ._br_Bak(bf=None, s1=5, s2=2, state=A) ._br_Smac(bf=1, state=M)
   rate = pore_transport_complex_BakA_4_SmacM_kf * s20 * s59 - pore_transport_complex_BakA_4_SmacM_kr * s63
47. r46: Bax(bf=1, s1=2, s2=3, state=A) ._br_Bax(bf=None, s1=3, s2=4, state=A) ._br_Bax(bf=None, s1=4, s2=5, state=A) ._br_Bax(bf=None, s1=5, s2=2, state=A) ._br_CytoC(bf=1, state=M) => Bax(bf=None, s1=1, s2=2, state=A) ._br_Bax(bf=None, s1=2, s2=3, state=A) ._br_Bax(bf=None, s1=3, s2=4, state=A) ._br_Bax(bf=None, s1=4, s2=1, state=A) + CytoC(bf=None, state=C)
   rate = pore_transport_dissociate_BaxA_4_CytoCC_kc * s60
48. r47: Bax(bf=1, s1=2, s2=3, state=A) ._br_Bax(bf=None, s1=3, s2=4, state=A) ._br_Bax(bf=None, s1=4, s2=5, state=A) ._br_Bax(bf=None, s1=5, s2=2, state=A) ._br_Smac(bf=1, state=M) => Bax(bf=None, s1=1, s2=2, state=A) ._br_Bax(bf=None, s1=2, s2=3, state=A) ._br_Bax(bf=None, s1=3, s2=4, state=A) ._br_Bax(bf=None, s1=4, s2=1, state=A) + Smac(bf=None, state=C)
   rate = pore_transport_dissociate_BaxA_4_SmacC_kc * s61
49. r48: Bak(bf=1, s1=2, s2=3, state=A) ._br_Bak(bf=None, s1=3, s2=4, state=A) ._br_Bak(bf=None, s1=4, s2=5, state=A) ._br_Bak(bf=None, s1=5, s2=2, state=A) ._br_CytoC(bf=1, state=M) => Bak(bf=None, s1=1, s2=2, state=A) ._br_Bak(bf=None, s1=2, s2=3, state=A) ._br_Bak(bf=None, s1=3, s2=4, state=A) ._br_Bak(bf=None, s1=4, s2=1, state=A) + CytoC(bf=None, state=C)
   rate = pore_transport_dissociate_BakA_4_CytoCC_kc * s62
50. r49: Bak(bf=1, s1=2, s2=3, state=A) ._br_Bak(bf=None, s1=3, s2=4, state=A) ._br_Bak(bf=None, s1=4, s2=5, state=A) ._br_Bak(bf=None, s1=5, s2=2, state=A) ._br_Smac(bf=1, state=M) => Bak(bf=None, s1=1, s2=2, state=A) ._br_Bak(bf=None, s1=2, s2=3, state=A) ._br_Bak(bf=None, s1=3, s2=4, state=A) ._br_Bak(bf=None, s1=4, s2=1, state=A) + Smac(bf=None, state=C)
   rate = pore_transport_dissociate_BakA_4_SmacC_kc * s63
51. r50: Smac(bf=None, state=C) <=> Smac(bf=None, state=A)
   rate = equilibrate_SmacC_to_SmacA_kf * s65 - equilibrate_SmacC_to_SmacA_kr * s66
52. r51: CytoC(bf=None, state=C) <=> CytoC(bf=None, state=A)
   rate = equilibrate_CytoCC_to_CytoCA_kf * s64 - equilibrate_CytoCC_to_CytoCA_kr * s67
53. r52: Apaf(bf=None, state=I) + CytoC(bf=None, state=A) <=> Apaf(bf=1, state=I) ._br_CytoC(bf=1, state=A)
   rate = bind_CytoCA_ApafI_to_CytoCAApafI_kf * s5 * s67 - bind_CytoCA_ApafI_to_CytoCAApafI_kr * s68
54. r53: XIAP(bf=None) + Smac(bf=None, state=A) <=> Smac(bf=1, state=A) ._br_XIAP(bf=1)
   rate = bind_SmacA_XIAP_kf * s10 * s66 - bind_SmacA_XIAP_kr * s69
55. r54: Apaf(bf=1, state=I) ._br_CytoC(bf=1, state=A) => CytoC(bf=None, state=A) + Apaf(bf=None, state=A)
   rate = catalyze_CytoCAApafI_to_CytoCA_ApafA_kc * s68
56. r55: C9(bf=None) + Apaf(bf=None, state=A) <=> Apop(bf=None)
   rate = convert_ApafA_C9_to_Apop_kf * s70 * s8 - convert_ApafA_C9_to_Apop_kr * s71
57. r56: C3(bf=None, state=pro) + Apop(bf=None) <=> Apop(bf=1) ._br_C3(bf=1, state=pro)
   rate = bind_Apop_C3pro_to_ApopC3pro_kf * s6 * s71 - bind_Apop_C3pro_to_ApopC3pro_kr * s72
58. r57: XIAP(bf=None) + Apop(bf=None) <=> Apop(bf=1) ._br_XIAP(bf=1)
   rate = bind_Apop_XIAP_kf * s10 * s71 - bind_Apop_XIAP_kr * s73
59. r58: Apop(bf=1) ._br_C3(bf=1, state=pro) => C3(bf=None, state=A) + Apop(bf=None)
   rate = catalyze_ApopC3pro_to_Apop_C3A_kc * s72

Parameters
bind_L_R_to_LR_kf = 4e-07; bind_L_R_to_LR_kr = 0.001; convert_LR_to_DISC_kc = 1e-05; bind_DISC_C8pro_to_DISCC8pro_kf = 1e-06; bind_DISC_C8pro_to_DISCC8pro_kr = 0.001; catalyze_DISCC8pro_to_DISC_C8A_kc = 1; bind_C8A_BidU_to_C8ABidU_kf = 1e-06; bind_C8A_BidU_to_C8ABidU_kr = 0.001; catalyze_C8ABidU_to_C8A_BidT_kc = 1; bind_DISC_flip_kf = 1e-06; bind_DISC_flip_kr = 0.001; bind_BAR_C8A_kf = 1e-06
bind_BAR_C8A_kr = 0.001; equilibrate_SmacC_to_SmacA_kf = 0.01; equilibrate_SmacC_to_SmacA_kr = 0.01; equilibrate_CytoCC_to_CytoCA_kf = 0.01; equilibrate_CytoCC_to_CytoCA_kr = 0.01; bind_CytoCA_ApafI_to_CytoCAApafI_kf = 5e-07; bind_CytoCA_ApafI_to_CytoCAApafI_kr = 0.001; catalyze_CytoCAApafI_to_CytoCA_ApafA_kc = 1; convert_ApafA_C9_to_Apop_kf = 5e-08; convert_ApafA_C9_to_Apop_kr = 0.001; bind_Apop_C3pro_to_ApopC3pro_kf = 5e-09; bind_Apop_C3pro_to_ApopC3pro_kr = 0.001
catalyze_ApopC3pro_to_Apop_C3A_kc = 1; bind_Apop_XIAP_kf = 2e-06; bind_Apop_XIAP_kr = 0.001; bind_SmacA_XIAP_kf = 7e-06; bind_SmacA_XIAP_kr = 0.001; bind_C8A_C3pro_to_C8AC3pro_kf = 1e-07; bind_C8A_C3pro_to_C8AC3pro_kr = 0.001; catalyze_C8AC3pro_to_C8A_C3A_kc = 1; bind_XIAP_C3A_to_XIAPC3A_kf = 2e-06; bind_XIAP_C3A_to_XIAPC3A_kr = 0.001; catalyze_XIAPC3A_to_XIAP_C3ub_kc = 0.1; bind_C3A_PARPU_to_C3APARPU_kf = 1e-06
bind_C3A_PARPU_to_C3APARPU_kr = 0.01; catalyze_C3APARPU_to_C3A_PARPC_kc = 1; bind_C3A_C6pro_to_C3AC6pro_kf = 1e-06; bind_C3A_C6pro_to_C3AC6pro_kr = 0.001; catalyze_C3AC6pro_to_C3A_C6A_kc = 1; bind_C6A_C8pro_to_C6AC8pro_kf = 3e-08; bind_C6A_C8pro_to_C6AC8pro_kr = 0.001; catalyze_C6AC8pro_to_C6A_C8A_kc = 1; equilibrate_BidT_to_BidM_kf = 0.1; equilibrate_BidT_to_BidM_kr = 0.001; equilibrate_BaxC_to_BaxM_kf = 0.01; equilibrate_BaxC_to_BaxM_kr = 0.01
equilibrate_BclxLC_to_BclxLM_kf = 0.01; equilibrate_BclxLC_to_BclxLM_kr = 0.01; bind_BidM_BaxM_to_BidMBaxM_kf = 1e-07; bind_BidM_BaxM_to_BidMBaxM_kr = 0.001; catalyze_BidMBaxM_to_BidM_BaxA_kc = 1; bind_BidM_BakM_to_BidMBakM_kf = 1e-07; bind_BidM_BakM_to_BidMBakM_kr = 0.001; catalyze_BidMBakM_to_BidM_BakA_kc = 1; bind_BaxA_BaxM_to_BaxABaxM_kf = 1e-07; bind_BaxA_BaxM_to_BaxABaxM_kr = 0.001; catalyze_BaxABaxM_to_BaxA_BaxA_kc = 1; bind_BakA_BakM_to_BakABakM_kf = 1e-07
bind_BakA_BakM_to_BakABakM_kr = 0.001; catalyze_BakABakM_to_BakA_BakA_kc = 1; bind_BidM_Bcl2_kf = 1e-06; bind_BidM_Bcl2_kr = 0.066; bind_BidM_BclxLM_kf = 1e-06; bind_BidM_BclxLM_kr = 0.012; bind_BidM_Mcl1M_kf = 1e-06; bind_BidM_Mcl1M_kr = 0.01; bind_BaxA_Bcl2_kf = 1e-06; bind_BaxA_Bcl2_kr = 0.01; bind_BaxA_BclxLM_kf = 1e-06; bind_BaxA_BclxLM_kr = 0.01
bind_BakA_BclxLM_kf = 1e-06; bind_BakA_BclxLM_kr = 0.05; bind_BakA_Mcl1_kf = 1e-06; bind_BakA_Mcl1_kr = 0.01; bind_BadM_Bcl2_kf = 1e-06; bind_BadM_Bcl2_kr = 0.011; bind_BadM_BclxLM_kf = 1e-06; bind_BadM_BclxLM_kr = 0.01; bind_NoxaM_Mcl1M_kf = 1e-06; bind_NoxaM_Mcl1M_kr = 0.019; assemble_pore_sequential_Bax_2_kf = 0.000204082; assemble_pore_sequential_Bax_2_kr = 0.001
assemble_pore_sequential_Bax_3_kf = 0.000204082; assemble_pore_sequential_Bax_3_kr = 0.001; assemble_pore_sequential_Bax_4_kf = 0.000204082; assemble_pore_sequential_Bax_4_kr = 0.001; assemble_pore_sequential_Bak_2_kf = 0.000204082; assemble_pore_sequential_Bak_2_kr = 0.001; assemble_pore_sequential_Bak_3_kf = 0.000204082; assemble_pore_sequential_Bak_3_kr = 0.001; assemble_pore_sequential_Bak_4_kf = 0.000204082; assemble_pore_sequential_Bak_4_kr = 0.001; pore_transport_complex_BaxA_4_CytoCM_kf = 2.85714e-05; pore_transport_complex_BaxA_4_CytoCM_kr = 0.001
pore_transport_dissociate_BaxA_4_CytoCC_kc = 10; pore_transport_complex_BaxA_4_SmacM_kf = 2.85714e-05; pore_transport_complex_BaxA_4_SmacM_kr = 0.001; pore_transport_dissociate_BaxA_4_SmacC_kc = 10; pore_transport_complex_BakA_4_CytoCM_kf = 2.85714e-05; pore_transport_complex_BakA_4_CytoCM_kr = 0.001; pore_transport_dissociate_BakA_4_CytoCC_kc = 10; pore_transport_complex_BakA_4_SmacM_kf = 2.85714e-05; pore_transport_complex_BakA_4_SmacM_kr = 0.001; pore_transport_dissociate_BakA_4_SmacC_kc = 10